Organism: Bacillus subtilis 168
Source: SubtiWiki

Genes in order:
1. rpsF (BSU_40910): ribosomal protein bS6
2. ssbA (BSU_40900): single-strand DNA-binding protein
3. rpsR (BSU_40890): ribosomal protein S18 (bS18)

Activated by: comK
Sigma factor: sigA
Negative regulation: stringent response

Operon: rpsF to rpsR operon
